Pathway figure: Proposed mechanism for increased ROS production in combo-treated cells
Paper: Vitamin C Restricts the Emergence of Acquired Resistance to EGFR-Targeted Therapies in Colorectal Cancer. Annalisa Lorenzato, et al. Cancers (Basel). 2020 Mar;12(3):685. PMC7140052, F7

Caption: Proposed mechanism for increased ROS production in combo-treated cells. Iron enters in the cell and in part generates the labile iron pool (LIP), while a part is stored in the ferritin complex (FT). Cetuximab binds to EGFR and promotes the EGFR pathway and metabolic downregulation; VitC enters in CRC cells and triggers, by interacting with LIP, ROS formation, which in turn can chemically reduce FT and promote iron release. The latter will react with VitC, which is continuously provided to cells and will foster increased ROS production with consequent membrane damage and cell death.
